Left side:
- silphinene-15-oate: CHEBI:229528; formula C15H21O2, charge -1; SMILES CC1(C)C[C@]2(C)CC=C[C@@]23[C@H](C(=O)[O-])CC[C@@H]13
- 2 x reduced [NADPH--hemoprotein reductase]: GENERIC:11964; reactive part FMNH2 (CHEBI:57618)
- 2 x O2 [dioxygen]: CHEBI:15379; formula O2, charge 0; SMILES O=O
Right side:
- gamma-lactone-2-keto[5.5.5.5]fenestrane [γ-lactone-2-keto[5.5.5.5]fenestrane]: CHEBI:229524; formula C15H20O3, charge 0; SMILES CC1(C)C[C@]2(C)CC(=O)C3OC(=O)[C@@H]4CC[C@@H]1[C@]342
- H(+) [hydron]: CHEBI:15378; formula H, charge 1; SMILES [H+]
- 2 x oxidized [NADPH--hemoprotein reductase]: GENERIC:11965; reactive part FMN (CHEBI:58210)
- 3 x H2O [water]: CHEBI:15377; formula H2O, charge 0; SMILES O
Reaction SMILES (left to right): [H][C@@]12CC[C@@H](C(=O)[O-])[C@@]13C=CC[C@@]3(C)CC2(C)C.CC1=C(C)C=C2C(=C1)NC1=C(NC(=O)NC1=O)N2C[C@H](O)[C@H](O)[C@H](O)COP(=O)([O-])[O-].CC1=C(C)C=C2C(=C1)NC1=C(NC(=O)NC1=O)N2C[C@H](O)[C@H](O)[C@H](O)COP(=O)([O-])[O-].O=O.O=O>>[H][C@]12CC[C@H]3C(=O)OC4C(=O)C[C@@](C)(CC1(C)C)[C@@]432.CC1=C(C)C=C2C(=C1)/N=C1/C(=O)[N-]C(=O)N=C1N2C[C@H](O)[C@H](O)[C@H](O)COP(=O)([O-])[O-].CC1=C(C)C=C2C(=C1)/N=C1/C(=O)[N-]C(=O)N=C1N2C[C@H](O)[C@H](O)[C@H](O)COP(=O)([O-])[O-].[H]O[H].[H]O[H].[H]O[H].[H+]
Status: approved, chemically balanced.

Enzymes curated in Swiss-Prot (1 proteins, 1 organisms):
- Penicillium patulum (Penicillium griseofulvum): peniB, Cytochrome P450 monooxygenase peniB (A0A516F411; physiological direction left-to-right; experimental; PMID:30908782)

Literature: PMID:30908782

These participants make up RHEA:78659: silphinene-15-oate + 2 reduced [NADPH--hemoprotein reductase] + 2 O2 = gamma-lactone-2-keto[5.5.5.5]fenestrane + 2 oxidized [NADPH--hemoprotein reductase] + 3 H2O + H(+)
